# Momelotinib
KEGG drug group DG01366

## Class
  Anti-inflammatory
  DG01985  Disease modifying anti-rheumatic drug (DMARD)
  DG02020  JAK inhibitor
  Metabolizing enzyme substrate
  DG01892  CYP1A2 substrate
  DG02918  CYP2C8 substrate
  DG01642  CYP2C9 substrate
  DG01639  CYP2C19 substrate
  DG01633  CYP3A/CYP3A4 substrate
  DG02913  CYP3A4 substrate

## Members
  D10315  Momelotinib (USAN/INN)
  D10358  Momelotinib dihydrochloride (USAN)
  D10889  Momelotinib hydrochloride hydrate (JAN)  <JP/US>

## Comment
  ATC code: L01EJ04
